MNXR158040: 3-hydroxacyl-CoA dehydrogenase (14:1 3-hydroxy-(7Z))

Reaction: 3-hydroxy-(7Z)-tetradecenoyl-CoA (MNXM1091842) + NAD(+) (MNXM8) = 3-oxo-(7Z)-tetradecenoyl-CoA (MNXM1091916) + NADH (MNXM10)
Not balanced or not checked.
Compounds:
- 3-hydroxy-(7Z)-tetradecenoyl-CoA (MNXM1091842; biggM:3htd7coa)
- NAD(+) (MNXM8; chebi:57540), C21H26N7O14P2, charge -1, SMILES NC(=O)C1=CC=C[N+]([C@@H]2O[C@H](COP(=O)([O-])OP(=O)([O-])OC[C@H]3O[C@@H](N4C=NC5=C4N=CN=C5N)[C@H](O)[C@@H]3O)[C@@H](O)[C@H]2O)=C1
- 3-oxo-(7Z)-tetradecenoyl-CoA (MNXM1091916; biggM:3otd7coa)
- NADH (MNXM10; chebi:57945), C21H27N7O14P2, charge -2, SMILES NC(=O)C1=CN([C@@H]2O[C@H](COP(=O)([O-])OP(=O)([O-])OC[C@H]3O[C@@H](N4C=NC5=C4N=CN=C5N)[C@H](O)[C@@H]3O)[C@@H](O)[C@H]2O)C=CC1

The same reaction in each source database:
- BiGG HADH141_3H7Z_m (3-hydroxacyl-CoA dehydrogenase (14:1 3-hydroxy-(7Z))): H+ + Nicotinamide adenine dinucleotide - reduced + 3-oxo-(7Z)-tetradecenoyl-CoA = Nicotinamide adenine dinucleotide + 3-hydroxy-(7Z)-tetradecenoyl-CoA
